EC 1.1.1.4: (R,R)-butanediol dehydrogenase (BRENDA) (part 4 of 5)
Reaction: (R,R)-butane-2,3-diol + NAD+ = (R)-acetoin + NADH + H+

Variants:
- Paenibacillus polymyxa is used for the production of R-,R-2,3-butanediol in exceptionally high enantiomeric purity. Rational metabolic engineering efforts to increase productivity and product titers have been restricted due to limited genetic accessibility of the organism. By use of CRISPR-Cas9 mediated genome editing, six metabolic mutant variants are generated and compared in batch fermentations. Downstream processing is facilitated by completely eliminating exopolysaccharide formation through the combined knockout of the sacB gene and the clu1 region, encoding for the underlying enzymatic machinery of levan and paenan synthesis. Knockout constructs are generated to eliminate undesirable side-products of 2,3-BDL fermentations. Spore formation is inhibited by deletion of spoIIE, thereby disrupting the sporulation cascade of Paenibacillus polymyxa. Optimization of the carbon flux towards 2,3-butanediol is achieved by deletion of the lactate dehydrogenase ldh1 and decoupling of the butanediol dehydrogenase from its natural regulation via constitutive episomal expression. The improved strain shows 45% increased productivity, reaching a final concentration of 43.8 g/l butanediol. A yield of 0.43 g/g glucose is achieved, accounting for 86% of the theoretical maximum. Paenibacillus polymyxa is transformed by conjugation using Escherichia coli strain S17-1 harboring the various plasmids. Method optimization and evaluation, overview; Paenibacillus polymyxa [Schilling 2020]
- coexpression of 2,3-BD biosynthesis pathway genes alsS, alsD, and bdhA in synthetically engineered strains Corynebacterium crenatumDELTAbutADELTAldh SD and Corynebacterium crenatumDELTAldh SDA for selective acetoin (AC) and 2,3-butanediol (2,3-BD) production. Production of AC and 2,3-BD using resting cell bioconversion with glucose as substrate, method evaluation, overview; Bacillus subtilis subsp. subtilis [Zhang 2019]
- construction of a an BDH1 deletion strain, WY1DELTA1, which shows 1.37fold increased diacetyl production; Saccharomyces uvarum [Li 2017]
- construction of an engineered Bacillus subtilis strain 168 in which the bdhA gene is knocked out by the cre/lox system using the lox71-zeo-lox66 resistance marker cassette. The effects of bdhA gene deletion on production of acetoin and 2,3-butanediol are evaluated. By increasing the glucose concentration, the acetoin yield is improved from 6.61 g/l to 24.6 g/l. Deletion of the gene bdhA efficiently blocks the transformation of acetoin and 2,3-butanediol during the fermentation of strain BS168D, overview; Bacillus subtilis [Zhang 2017]
- expression of 4 genes encoding alpha-acetolactate synthase from Bacillus subtilis, alpha-acetolactate decarboxylase and 2,3-butanediol dehydrogenase from Bacillus amyloliquefaciens, and NADH oxidase from Lactococcus lactis in Saccharomyces cerevisiae strain YPH499 is modulated using a cocktail delta-integration strategy. The resultant strain, YPH499/dPdAdG/BD6-10, is used in a fed-batch cultivation for the production of 2,3-butanediol. The concentration, production rate, and yield obtained are 80.0 g/l, 4.00 g/l/h, and 41.7%, respectively. The cocktail delta-integration strategy leads to the upregulation of BsAlsS and BaAlsD genes in the modified strain, which results in higher production rate of 2,3-butanediol. The conversion rate of pyruvate to alpha-acetolactate, catalyzed by BsAlsS, and of alpha-acetolactate into acetoin (catalyzed by BaAlsD) must be slower compared to that of acetoin being converted to 2,3-butanediol catalyzed by BaBdhA in the control strain. The conversion of alpha-acetolactate into acetoin catalyzed by alpha-acetolactate decarboxylase might be the rate limiting step in 2,3-butanediol production in recombinant Saccharomyces cerevisiae. Method development and evaluation, overview; Bacillus amyloliquefaciens [Yamada 2017]
- in vitro bioreduction of 2-hydroxyacetophenone (2-HAP) is catalyzed by BDHA coupled with glucose dehydrogenase (GDH) from Bacillus subtilis for cofactor regeneration. The two coexpressed enantiocomplementary carbonyl reductases, BDHA and GoSCR (polyol dehydrogenase from Gluconobacter oxydans) are used for asymmetric reduction of 2-hydroxyacetophenone (2-HAP) to (R)-1-phenyl-1,2-ethanediol ((R)-PED) or (S)-1-phenyl-1,2-ethanediol ((S)-PED) with excellent stereochemical selectivity, method optimization, overview. Products (R)-PED and (S)-PED are obtained with 99% yield, over 99% enantiomeric excess and 18.0 g/l/h volumetric productivity. The reaction is carried out in 5 ml sodium phosphate buffer (pH 7.0, 100 mM) at 30°C, containing 10 U/ml BDHA (cell free extract of Escherichia coli (BDHA)), 15 U/ml GoSCR (cell free extract of Escherichia coli (GoSCR)), 10 U/ml GDH (cell free extract of Escherichia coli (GDH)), 50-200 mM 2-HAP (with 10% DMSO as co-solvent), 60-250 mM D-glucose. Strong tolerance of BDHA and GoSCR against high substrate concentration; Bacillus subtilis subsp. subtilis [Cui 2017]
- mutagenesis of wild-type strain ME-303 enzyme induced by UV-light coupled with diethyl sulfate and a modified proton suicide method leading to 7.8% increased butane-2,3-diol production, and a decrease in the corresponding byproducts of lactic and acetic acid by 88% and 92%, respectively, overview; Klebsiella oxytoca [Ji 2008]
- the biocatalytic reduction of 5-methyl-2,3-hexanedione to mainly 5-methyl-3-hydroxy-2-hexanone with only small amounts of 5-methyl-2-hydroxy-3-hexanone within an enzyme membrane reactor is demonstrated; Alkalihalobacillus clausii [Muschallik 2020]
- variation of residue S199 does not yield any NADH-dependent enzymes; Clostridium autoethanogenum [Maddock 2015]
- D194G (the mutant enzyme has almost lost its entire enzymatic activity); Bacillus subtilis [Hao 2014]
- E221S the (mutation produces a 170fold decrease in the Vm/Km with NADH because of a simultaneous 16fold increase in the Km value and an 11fold decrease in the Vm value, the mutation provides a positive effect on NADPH coenzyme specificity); Saccharomyces cerevisiae [Ehsani 2009b]
- E221S/I222R (mutant with preference for NADPH as coenzyme); Saccharomyces cerevisiae [Ehsani 2009b]
- E221S/I222R/A223S (mutant with preference for NADPH as coenzyme); Saccharomyces cerevisiae [Ehsani 2009b]
- G198D/S199 V/P201E/Y218A (mutant displays no detectable activity with NADPH as cofactor, but uses NADH with kcat/Km value of 12 per s and mM); Clostridium autoethanogenum [Maddock 2015]
- S199A (increase in catalytic efficiencies); Clostridium autoethanogenum [Maddock 2015]
- S199C (decrease in catalytic efficiencies, with no significant changes in substrate preference); Clostridium autoethanogenum [Maddock 2015]
- S199G (decrease in catalytic efficiencies, with no significant changes in substrate preference); Clostridium autoethanogenum [Maddock 2015]
- S199R (increase in catalytic efficiencies); Clostridium autoethanogenum [Maddock 2015]
- S199W (decrease in catalytic efficiencies, with no significant changes in substrate preference); Clostridium autoethanogenum [Maddock 2015]

Subunits:
- x * 35000, SDS-PAGE; Bacillus subtilis, Serratia marcescens, Corynebacterium crenatum [Bai 2015, Zhao 2015]
- x * 36430, sequence calculation; Mycobacterium sp. [Takeda 2011]
- x * 37000, calculated from amino acid sequence; Bacillus subtilis [de Oliveira 2016]
- x * 37800, about, sequence calculation, x * 40000, recombinant enzyme, SDS-PAGE; Bacillus thuringiensis serovar kurstaki [Gong 2019]
- x * 38500, calculated from amino acid sequence; Weizmannia coagulans [Miao 2013]
- x * 39000, recombinant enzyme, SDS-PAGE; Serratia marcescens [Zhang 2014]
- x * 40000, SDS-PAGE; Weizmannia coagulans, Bacillus subtilis [Miao 2013, de Oliveira 2016]
- x * 45000, SDS-PAGE; Klebsiella pneumoniae [Wang 2014]
- dimer (2 * 28000, SDS-PAGE); Klebsiella aerogenes [Carballo 1991]
- dimer (2 * 41000, SDS-PAGE); Saccharomyces cerevisiae [Gonzalez 2000]
- dimer (2 * 44500, SDS-PAGE); Paenibacillus polymyxa [Gao 2013]
- monomer (1 * 32000, SDS-PAGE); Pyrococcus furiosus [Machielsen 2006]
- monomer (1 * 37180, calculated from amino acid sequence); Rhodococcus erythropolis [Yu 2015]
- monomer (1 * 44000, His-tagged enzyme, SDS-PAGE); Rhodococcus erythropolis [Yu 2015]
- tetramer (4 * 35000, SDS-PAGE); Saccharomyces cerevisiae [Heidlas 1990]

Molecular weight:
- 100000-107000 Da (gel filtration); Paenibacillus polymyxa [Höhn-Bentz 1978]
- 140000 Da (gel filtration); Saccharomyces cerevisiae [Heidlas 1990]
- 170000 Da (enzyme 1 and 2, gel filtration); Lactococcus lactis [Crow 1990]
- 28000 Da (2 * 28000, SDS-PAGE); Klebsiella aerogenes [Carballo 1991]
- 30000 Da (gel filtration); Pyrococcus furiosus [Machielsen 2006]
- 32000 Da (1 * 32000, SDS-PAGE); Pyrococcus furiosus [Machielsen 2006]
- 35000 Da (4 * 35000, SDS-PAGE); Saccharomyces cerevisiae [Heidlas 1990]
- 35000 Da (x * 35000, SDS-PAGE); Bacillus subtilis, Serratia marcescens, Corynebacterium crenatum [Bai 2015, Zhao 2015]
- 37000 Da; Bacillus subtilis [de Oliveira 2016]
- 38500 Da (x * 38500, calculated from amino acid sequence); Weizmannia coagulans [Miao 2013]
- 39000 Da (x * 39000, recombinant enzyme, SDS-PAGE); Serratia marcescens [Zhang 2014]
- 40000 Da (x * 40000, SDS-PAGE); Weizmannia coagulans, Bacillus subtilis [Miao 2013, de Oliveira 2016]
- 41000 Da (2 * 41000, SDS-PAGE); Saccharomyces cerevisiae [Gonzalez 2000]
- 44000 Da; Rhodococcus erythropolis [Yu 2015]
- 44500 Da (2 * 44500, SDS-PAGE); Paenibacillus polymyxa [Gao 2013]
- 45000 Da (gel filtration); Rhodococcus erythropolis [Yu 2015]
- 45000 Da (x * 45000, SDS-PAGE); Klebsiella pneumoniae [Wang 2014]
- 61000 Da (gel filtration); Klebsiella aerogenes [Carballo 1991]
- 81800 Da (gel filtration); Saccharomyces cerevisiae [Gonzalez 2000]
- 90000 Da (gel filtration); Paenibacillus polymyxa [Gao 2013]

pH optimum:
- 10; Klebsiella aerogenes [Carballo 1991]
- 10 (for (2R,3R)-butane-2,3-diol oxidation); Rhodococcus erythropolis [Yu 2015]
- 10 (for oxidation reaction); Corynebacterium crenatum [Zhao 2015]
- 10 (oxidation activity); Bacillus thuringiensis serovar kurstaki [Gong 2019]
- 10 (substrate oxidation, enzyme 1); Lactococcus lactis [Crow 1990]
- 11 (oxidation reaction); Paenibacillus polymyxa [Yu 2011]
- 4 (for reduction reaction); Corynebacterium crenatum [Zhao 2015]
- 5.8 (substrate reduction, enzyme 1); Lactococcus lactis [Crow 1990]
- 6 (in vivo assay at); Paenibacillus polymyxa [Schilling 2020]
- 6 (oxidation reaction); Paenibacillus polymyxa [Gao 2013]
- 6 (reduction of 2-HAP); Bacillus subtilis subsp. subtilis [Cui 2017]
- 6 (reductive reaction); Bacillus sp. (in: Bacteria) [Kang 2015]
- 6.1 (reduction of ketones); Pyrococcus furiosus [Machielsen 2006]
- 6.1 (substrate reduction, enzyme 2); Lactococcus lactis [Crow 1990]
- 6.5 (for acetoin reduction); Rhodococcus erythropolis [Yu 2015]
- 6.5-7.5 (aldehyde reduction activity); Saccharomyces cerevisiae [Kuang 2020]
- 6.7 (substrate reduction); Saccharomyces cerevisiae [Heidlas 1990]
- 6.8 (assay at); Alkalihalobacillus clausii [Muschallik 2020]
- 7 (acetoin reduction); Gluconobacter oxydans, Saccharomyces cerevisiae [Höhn-Bentz 1978, Gonzalez 2000]
- 7 (assay at); Bacillus subtilis subsp. subtilis [Zhang 2019]
- 7 (assay at, reduction reaction); Mycobacterium sp. [Takeda 2011]
- 7 (diacetyl reduction); Serratia marcescens [Zhang 2014]
- 7-8; Saccharomyces cerevisiae [Gonzalez 2001]
- 7.2 (substrate oxidation); Saccharomyces cerevisiae [Heidlas 1990]
- 7.4 (assay at); Pseudomonas aeruginosa [Liu 2018]
- 7.5 (assay at, oxidation reaction); Mycobacterium sp. [Takeda 2011]
- 7.5 (reduction activity); Bacillus thuringiensis serovar kurstaki [Gong 2019]
- 8 (reduction of (3S/3R)-acetoin and oxidations of meso-2,3-butanediol and glycerol); Serratia marcescens [Zhang 2014]
- 8 (reduction reaction); Paenibacillus polymyxa [Yu 2011, Gao 2013]
- 8 (substrate oxidation); Saccharomyces cerevisiae [Gonzalez 2000]
- 8.5 (substrate oxidation, enzyme 2); Lactococcus lactis [Crow 1990]
- 8.8 (oxidation of secondary alcohols); Pyrococcus furiosus [Machielsen 2006]
- 9 (D(-)-2,3-butanediol oxidation); Gluconobacter oxydans [Höhn-Bentz 1978]
- 9 (oxidative reaction); Bacillus sp. (in: Bacteria) [Kang 2015]

pH range:
- 5-9; Saccharomyces cerevisiae [Gonzalez 2001]
- 5-9 (temperature profile, overview); Serratia marcescens [Zhang 2014]
- 6.5-7 (for the reduction of acetoin, more than 85% of its maximal activity is in the pH range of 6.5 to 7.0); Rhodococcus erythropolis [Yu 2015]

Temperature optimum:
- 100 °C (catalytic activity increases up to); Pyrococcus furiosus [Machielsen 2006]
- 22 °C (assay at room temperature); Paenibacillus polymyxa [Yu 2011]
- 30 °C; Paenibacillus polymyxa [Gao 2013]
- 30 °C (assay at); Pseudomonas aeruginosa, Alkalihalobacillus clausii [Liu 2018, Muschallik 2020]
- 30 °C (in vivo assay at); Paenibacillus polymyxa, Bacillus subtilis subsp. subtilis [Schilling 2020, Zhang 2019]
- 35 °C; Corynebacterium crenatum [Zhao 2015]
- 35 °C (reduction activity); Bacillus thuringiensis serovar kurstaki [Gong 2019]
- 35-45 °C (aldehyde reduction activity); Saccharomyces cerevisiae [Kuang 2020]
- 40 °C (reduction of 2-HAP); Bacillus subtilis subsp. subtilis [Cui 2017]
- 45 °C (for (2R,3R)-butane-2,3-diol oxidation); Rhodococcus erythropolis [Yu 2015]
- 50 °C; Bacillus sp. (in: Bacteria) [Kang 2015]
- 50 °C (oxidation activity); Bacillus thuringiensis serovar kurstaki [Gong 2019]
- 55 °C (for acetoin reduction); Rhodococcus erythropolis [Yu 2015]
- 60 °C; Serratia marcescens [Zhang 2014]
- 60-62 °C; Paenibacillus polymyxa, Gluconobacter oxydans [Höhn-Bentz 1978]
- 85 °C; Mycobacterium sp. [Takeda 2011]

Temperature range:
- 20-70 °C (temperature profile, overview); Serratia marcescens [Zhang 2014]

pI:
- 4.9 (isoelectric focussing); Mycobacterium sp. [Takeda 2011]
- 5.5 (sequence calculation); Bacillus thuringiensis serovar kurstaki [Gong 2019]

pH stability:
- 4.5-9 (activities of Bdh1p(Y) and Bdh1p(B) in glucoladehyde reduction gradually drop to approximately 50% at pH 4.5-7.0 after 6 h incubation. Especially, Bdh1p(Y) still retains 80% of its activity at pH 4.5 after incubation for 3 h. At alkaline conditions (pH 8.0-9.0), activities of the two enzymes drop rapidly to 28-45% within the first 3 h, and 3 more hours later, the lowest activity of Bdh1p(Y) is 17% at pH 9.0); Saccharomyces cerevisiae [Kuang 2020]
- 5-8.5 (stable, rapid denaturation below pH 5.0); Mycobacterium sp. [Takeda 2011]
- 6-10 (stable at); Bacillus thuringiensis serovar kurstaki [Gong 2019]
- 7 (purified recombinant His-tagged enzyme, more than 80% residual activity after 18 h at pH 7.0. The activity decreases significantly in acidic circumstances); Bacillus subtilis subsp. subtilis [Cui 2017]
- 7-7.6; Paenibacillus polymyxa [Höhn-Bentz 1978]

Thermal stability:
- 100 °C (half-life: 130 min); Pyrococcus furiosus [Machielsen 2006]
- 25-40 °C (the enzyme becomes very unstable when the temperature is above 35°C with no activity at 40°C); Corynebacterium crenatum [Zhao 2015]
- 45 °C (after 6 h incubation at 45°C, the remaining activities for acetoin reduction and butane-2,3-diol oxidation are 49.7% and 43.5%, respectively); Rhodococcus erythropolis [Yu 2015]
- 50 °C (purified recombinant His-tagged enzyme, inactivation within 2 h); Bacillus subtilis subsp. subtilis [Cui 2017]
- 50 °C (rapid denaturation of the purified enzyme above 50°C); Mycobacterium sp. [Takeda 2011]
- 60-65 °C; Paenibacillus polymyxa [Höhn-Bentz 1978]
- 70 °C (over 60% of maximal activity is retained); Serratia marcescens [Zhang 2014]
- 70 °C (stable up to); Bacillus thuringiensis serovar kurstaki [Gong 2019]

Storage:
- 4°C, BtBDH shows good stability after storage for 3 months; Bacillus thuringiensis serovar kurstaki [Gong 2019]
- stable at -18°C; Paenibacillus polymyxa [Höhn-Bentz 1978]
- very sensitive to storage, even at -20°C; Paracoccus denitrificans [Nokhal 1986]

Organic solvents:
- DMSO is selected as the co-solvent, it does not affect the activity at up 30% v/v, but is inhibitory above; Bacillus subtilis subsp. subtilis [Cui 2017]

Crystal structure:
- hanging drop vapor diffusion method, using 8% (v/v) Tacsimate pH 4.6, 18% (w/v) polyethylene glycol 3350; Weizmannia coagulans [Miao 2013]

Cloning:
- DNA and amino acid sequence determination and analysis, sequence comparison, subcloning in Escherichia coli strain JM109, expression in Escherichia coli strain BL21 (DE3); Paenibacillus polymyxa [Gao 2013]
- DNA and amino acid sequence determination and analysis, sequence comparisons and phylogenetic analysis; Paenibacillus brasilensis [Dias 2018]
- expressed in Escherichia coli BL21 cells; Corynebacterium crenatum [Zhao 2015]
- expressed in Escherichia coli BL21(DE3) cells; Weizmannia coagulans, Corynebacterium glutamicum, Bacillus subtilis, Bacillus sp. (in: Bacteria), Bacillus licheniformis, Klebsiella pneumoniae, Serratia marcescens, Haloarcula marismortui, Rhodococcus erythropolis [Miao 2013, Rados 2016, de Oliveira 2016, Kang 2015, Ge 2016, Cui 2014, Wang 2014, Bai 2015, Kochius 2014, Yu 2015]
- expressed in Serratia marcescens MG1 slaC mutant strain; Bacillus subtilis [Bai 2015]
- expression in Escherichia coli; Pyrococcus furiosus, Clostridium autoethanogenum [Machielsen 2006, Maddock 2015]
- gene bdh, DNA and amino acid sequence determination and analysis, sequence comparisons and phylogenetic analysis, recombinant expression in Escherichia coli; Bacillus thuringiensis serovar kurstaki [Gong 2019]
- gene BDH1, cloning from Saccharomyces cerevisiae strains YBA_08 (denoted Y) and BY4742 (denoted B), DNA and amino acid sequence determination and analysis and phylogenetic tree analysis, subcloning in to Escherichia coli strain DH5alpha and functional overexpression in Saccharomyces cerevisiae strain INVSc1, recombinant expression of His-tagged enzymes originnating from both strains; Saccharomyces cerevisiae [Kuang 2020]
- gene BDH1, construction of plasmid B1ZF-loxP-KanMX-loxPPGK1p-BDH1-PGK1t-B1ZR in Escherichia coli strain DH5alpha, and recombinant overexpression in Saccharomyces uvarum strain WY1 resulting in strain WY1-1, overexpression of gene BDH2 from Saccharomyces uvarum (WY1-2), method overview. BDH1 and BDH2 overexpression in one strain, named WY1-12, is constructed on the basis of WY1-2, that is, the strain WY1-2 is transformed into plasmid Yep-KPB1 after excising KanMX, real-time PCR expression analysis; Saccharomyces uvarum [Li 2017]
- gene bdhA, recombinant eenzyme expression in non-natural AC and 2,3-BD producing Corynebacterium crenatum derived from wild-type strain SYPA5-5, coexpression of 2,3-BD biosynthesis pathway genes alsS, alsD, and bdhA; Bacillus subtilis subsp. subtilis [Zhang 2019]
- gene bdhA, recombinant expression of His-tagged enzyme BDHA in Escherichia coli strain BL21 (DE3), co-expression with polyol dehydrogenase (GoSCR) from Gluconobacter oxydans for asymmetric reduction of 2-hydroxyacetophenone (2-HAP) to (R)-1-phenyl-1,2-ethanediol ((R)-PED) or (S)-1-phenyl-1,2-ethanediol ((S)-PED); Bacillus subtilis subsp. subtilis [Cui 2017]
- gene bdhA, recombinant expression of N-terminally StrepII-tagged enzyme in Escherichia coli strain BL21(DE3); Alkalihalobacillus clausii [Muschallik 2020]
- gene bdhA, the the BDH gene sequence is cloned from genomic DNA from strain 168, the BDH encoded by the gene bdhA is responsible for catalysing the reaction from (3R)-acetoin to (2R,3R)-2,3-butanediol; Bacillus subtilis [Zhang 2017]
- gene gldA, DNA and amino acid sequence determination and analysis, recombinant expression in Escherichia coli strain BL21(DE3); Serratia marcescens [Zhang 2014]
- gene mbd1, DNA and amino acid sequence determination and analysis, phylogenetic analysis; Mycobacterium sp. [Takeda 2011]
- genetic structure of the 2,3-BD utilization operon in Pseudomonas aeruginosa strain PAO1 and comparisons, overview; Pseudomonas aeruginosa [Liu 2018]
- open reading frame (ORF) scaffold99_orf00067, DNA and amino acid sequence determination and analysis, phylogenetic analysis; Paenibacillus polymyxa [Yu 2011]
- overexpression in Saccharomyces cerevisiae; Saccharomyces cerevisiae [Gonzalez 2001, Gonzalez 2000]
- phylogenetic analysis; Mycolicibacterium smegmatis, Mycolicibacterium vanbaalenii, Mycolicibacterium gilvum [Takeda 2011]
- recombinant enzyme expression in Saccharomyces cerevisiae strain YPH499, co-expression with alpha-acetolactate synthase from Bacillus subtilis, alpha-acetolactate decarboxylase from Bacillus amyloliquefaciens, and NADH oxidase from Lactococcus lactis; Bacillus amyloliquefaciens [Yamada 2017]
- subcloning of mutant proteins via plasmids in Bacillus subtilis strain WN1038; Bacillus subtilis [Nicholson 2008]

Purification:
- 2,3-butanediol dehydrogenase 1 and 2; Lactococcus lactis [Crow 1990]
- DEAE-Sepharose column chromatography and Phenyl-Sepharose column chromatography; Rhodococcus erythropolis [Yu 2015]
- His-Trap column chromatography; Bacillus subtilis, Serratia marcescens [Bai 2015]
- HisTrap column chromatography; Corynebacterium glutamicum, Bacillus licheniformis [Rados 2016, Ge 2016]
- HisTrap column chromatography and Sephadex G-25 gel filtration; Klebsiella pneumoniae [Wang 2014]
- native enzyme 35fold to homogeneity by fractional ammonium sulfate precipitation, followed by two different steps of anion exchange chromatography; Paenibacillus polymyxa [Gao 2013]
- native enzyme by anion exchange and hydrophobic interaction chromatography, followed by ultrafiltration and native PAGE; Mycobacterium sp. [Takeda 2011]
- Ni-affinity column chromatography, and gel filtration; Corynebacterium crenatum [Zhao 2015]
- Ni-NTA column chromatography; Bacillus sp. (in: Bacteria) [Kang 2015]
- Ni2+-chelating affinity column chromatography and Superdex 200 gel filtration; Weizmannia coagulans [Miao 2013]
- partially; Lactococcus lactis [Crow 1990]
- recombinant; Pyrococcus furiosus [Machielsen 2006]
- recombinant enzyme from Escherichia coli by ion exchange chromatography; Bacillus thuringiensis serovar kurstaki [Gong 2019]
- recombinant His-tagged BDHA from Escherichia coli strain BL21 (DE3) by nickel affinity chromatography and dialysis; Bacillus subtilis subsp. subtilis [Cui 2017]
- recombinant His-tagged enzyme by nickel affinity chromatography; Saccharomyces cerevisiae [Kuang 2020]
- recombinant N-terminally StrepII-tagged enzyme from Escherichia coli strain BL21(DE3) by affinity chromatography; Alkalihalobacillus clausii [Muschallik 2020]

Application:
- synthesis (Paenibacillus brasilensis produces 2,3-butanediol (2,3-BDO) and can be utilized for large scale production); Paenibacillus brasilensis [Dias 2018]
- synthesis (increase in production of (R,R)-butanediol from xylose in batch and continuous cultures by increase of temperature from 30 to 39°C, analysis of byproducts); Paenibacillus polymyxa [Marwoto 2002]
- synthesis (the enzyme is useful in production of 2,3-butanediol, an important starting material for the manufacture of bulk chemicals such as methyl ethyl ketone and 1,3-butadiene); Klebsiella oxytoca [Ji 2008]
- synthesis (two coexpressed enantiocomplementary carbonyl reductases, BDHA (2, 3-butanediol dehydrogenase from Bacillus subtilis) and GoSCR (polyol dehydrogenase from Gluconobacter oxydans) are used for asymmetric reduction of 2-hydroxyacetophenone (2-HAP) to (R)-1-phenyl-1,2-ethanediol ((R)-PED) or (S)-1-phenyl-1,2-ethanediol ((S)-PED) with excellent stereochemical selectivity and coupled with cofactor regeneration by GDH. Enantiomerically pure (R)-1-phenyl-1,2-ethanediol ((R)-PED) can be used as a building block for the preparation of (R)-norfluoxetine, (R)-fluoxetine, and beta-lactam antibiotics); Bacillus subtilis subsp. subtilis [Cui 2017]

References:
[Nokhal 1986] Nokhal, T.H.; Schlegel, H.G. Fermentation enzymes in strains of Paracoccus denitrificans (1986), Arch. Microbiol., 145, 197-201.
[Höhn-Bentz 1978] Höhn-Bentz, H.; Radler, F. Bacterial 2,3-butanediol dehydrogenases (1978), Arch. Microbiol., 116, 197-203.
[Gonzalez 2001] Gonzalez, E.; Fernandez, M.R.; Larroy, C.; Pares, X.; Biosca, J.A. Characterization and functional role of Saccharomyces cerevisiae 2,3-butanediol dehydrogenase (2001), Chem. Biol. Interact., 130, 425-434.
[Heidlas 1990] Heidlas, J.; Tressl, R. Purification and characterization of a (R)-2,3-butanediol dehydrogenase from Saccharomyces cerevisiae (1990), Arch. Microbiol., 154, 267-273.
[Crow 1990] Crow, V.L. Properties of 2,3-butanediol dehydrogenase from Lactococcus lactis subsp. lactis in relation to citrate fermentation (1990), Appl. Environ. Microbiol., 56, 1656-1665.
[Carballo 1991] Carballo, J.; Martin, R.; Bernardo, A.; Gonzalez, J. Purification, characterization and some properties of diacetyl(acetoin) reductase from Enterobacter aerogenes (1991), Eur. J. Biochem., 198, 327-332.
[Gonzalez 2000] Gonzalez, E.; Fernandez, M.R.; Larroy, C.; Sola, L.; Pericas, M.A.; Pares, X.; Biosca, J.A. Characterization of a (2R,3R)-2,3-butaendiol dehydrogenase as the Saccharomyces cerevisiae YAL060W gene product (2000), J. Biol. Chem., 275, 35876-35885.
[Marwoto 2002] Marwoto, B.; Nakashimada, Y.; Kakizono, T.; Nishio, N. Enhancement of (R,R)-2,3-butanediol production from xylose by Paenibacillus polymyxa at elevated temperatures (2002), Biotechnol. Lett., 24, 109-114.
[Machielsen 2006] Machielsen, R.; Uria, A.R.; Kengen, S.W.; van der Oost, J. Production and characterization of a thermostable alcohol dehydrogenase that belongs to the aldo-keto reductase uperfamily (2006), Appl. Environ. Microbiol., 72, 233-238.
[Ji 2008] Ji, X.J.; Huang, H.; Li, S.; Du, J.; Lian, M. Enhanced 2,3-butanediol production by altering the mixed acid fermentation pathway in Klebsiella oxytoca (2008), Biotechnol. Lett., 30, 731-734.
[Nicholson 2008] Nicholson, W.L. The Bacillus subtilis ydjL (bdhA) gene encodes acetoin reductase/2,3-butanediol dehydrogenase (2008), Appl. Environ. Microbiol., 74, 6832-6838.
[Ehsani 2009b] Ehsani, M.; Fernandez, M.R.; Biosca, J.A.; Dequin, S. Reversal of coenzyme specificity of 2,3-butanediol dehydrogenase from Saccharomyces cerevisae and in vivo functional analysis (2009), Biotechnol. Bioeng., 104, 381-389.
[Yu 2011] Yu, B.; Sun, J.; Bommareddy, R.R.; Song, L.; Zeng, A.P. Novel (2R,3R)-2,3-butanediol dehydrogenase from potential industrial strain Paenibacillus polymyxa ATCC 12321 (2011), Appl. Environ. Microbiol., 77, 4230-4233.
[Takeda 2011] Takeda, M.; Muranushi, T.; Inagaki, S.; Nakao, T.; Motomatsu, S.; Suzuki, I.; Koizumi, J. Identification and characterization of a mycobacterial (2R,3R)-2,3-butanediol dehydrogenase (2011), Biosci. Biotechnol. Biochem., 75, 2384-2389.
[Gao 2013] Gao, J.; Yang, H.H.; Feng, X.H.; Li, S.; Xu, H. A 2,3-butanediol dehydrogenase from Paenibacillus polymyxa ZJ-9 for mainly producing R,R-2,3-butanediol: purification, characterization and cloning (2013), J. Basic Microbiol., 53, 733-741.
[Miao 2013] Miao, X.; Huang, X.; Zhang, G.; Zhao, X.; Zhu, X.; Dong, H. Crystallization and preliminary X-ray study of a (2R,3R)-2,3-butanediol dehydrogenase from Bacillus coagulans 2-6 (2013), Acta Crystallogr. Sect. F, 69, 1140-1142.
[Rados 2016] Rados, D.; Turner, D.L.; Catarino, T.; Hoffart, E.; Neves, A.R.; Eikmanns, B.J.; Blombach, B.; Santos, H. Stereospecificity of Corynebacterium glutamicum 2,3-butanediol dehydrogenase and implications for the stereochemical purity of bioproduced 2,3-butanediol (2016), Appl. Microbiol. Biotechnol., 100, 10573-10583.
[de Oliveira 2016] de Oliveira, R.R.; Nicholson, W.L. Synthetic operon for (R,R)-2,3-butanediol production in Bacillus subtilis and Escherichia coli (2016), Appl. Microbiol. Biotechnol., 100, 719-728.
[Kang 2015] Kang, I.Y.; Park, J.M.; Hong, W.K.; Kim, Y.S.; Jung, Y.R.; Kim, S.B.; Heo, S.Y.; Lee, S.M.; Kang, J.Y.; Oh, B.R.; Kim, D.H.; Seo, J.W.; Kim, C.H. Enhanced production of 2,3-butanediol by a genetically engineered Bacillus sp. BRC1 using a hydrolysate of empty palm fruit bunches (2015), Bioprocess Biosyst. Eng., 38, 299-305.
[Ge 2016] Ge, Y.; Li, K.; Li, L.; Gao, C.; Zhang, L.; Ma, C.; Xu, P. Contracted but effective: Production of enantiopure 2,3-butanediol by thermophilic and GRAS: Bacillus licheniformis (2016), Green Chem., 18, 4693-4703.
[Cui 2014] Cui, Y.; Zhou, J.; Gao, L.; Zhu, C.; Jiang, X.; Fu, S.; Gong, H. Utilization of excess NADH in 2,3-butanediol-deficient Klebsiella pneumoniae for 1,3-propanediol production (2014), J. Appl. Microbiol., 117, 690-698.
[Wang 2014] Wang, Y.; Tao, F.; Xu, P. Glycerol dehydrogenase plays a dual role in glycerol metabolism and 2,3-butanediol formation in Klebsiella pneumoniae (2014), J. Biol. Chem., 289, 6080-6090.
[Bai 2015] Bai, F.; Dai, L.; Fan, J.; Truong, N.; Rao, B.; Zhang, L.; Shen, Y. Engineered Serratia marcescens for efficient (3R)-acetoin and (2R,3R)-2,3-butanediol production (2015), J. Ind. Microbiol. Biotechnol., 42, 779-786.
[Kochius 2014] Kochius, S.; Paetzold, M.; Scholz, A.; Merkens, H.; Vogel, A.; Ansorge-Schumacher, M.; Hollmann, F.; Schrader, J.; Holtmann, D. Enantioselective enzymatic synthesis of the alpha-hydroxy ketone (R)-acetoin from meso-2,3-butanediol (2014), J. Mol. Catal. B, 103, 61-66.
[Hao 2014] Hao, W.; Ji, F.; Wang, J.; Zhang, Y.; Wang, T.; Bao, Y. Biochemical characterization of unusual meso-2,3-butanediol dehydrogenase from a strain of Bacillus subtilis (2014), J. Mol. Catal. B, 109, 184-190.
[Zhao 2015] Zhao, X.; Zhang, X.; Rao, Z.; Bao, T.; Li, X.; Xu, M.; Yang, T.; Yang, S. Identification and characterization of a novel 2,3-butanediol dehydrogenase/acetoin reductase from Corynebacterium crenatum SYPA5-5 (2015), Lett. Appl. Microbiol., 61, 573-579.
[Yu 2015] Yu, M.; Huang, M.; Song, Q.; Shao, J.; Ying, X. Characterization of a (2R,3R)-2,3-butanediol dehydrogenase from Rhodococcus erythropolis WZ010 (2015), Molecules, 20, 7156-7173.
[Maddock 2015] Maddock, D.J.; Patrick, W.M.; Gerth, M.L. Substitutions at the cofactor phosphate-binding site of a clostridial alcohol dehydrogenase lead to unexpected changes in substrate specificity (2015), Protein Eng. Des. Sel., 28, 251-258.
[Zhang 2014] Zhang, L.; Xu, Q.; Peng, X.; Xu, B.; Wu, Y.; Yang, Y.; Sun, S.; Hu, K.; Shen, Y. Cloning, expression and characterization of glycerol dehydrogenase involved in 2,3-butanediol formation in Serratia marcescens H30 (2014), J. Ind. Microbiol. Biotechnol., 41, 1319-1327.
[Liu 2018] Liu, Q.; Liu, Y.; Kang, Z.; Xiao, D.; Gao, C.; Xu, P.; Ma, C. 2,3-Butanediol catabolism in Pseudomonas aeruginosa PAO1 (2018), Environ. Microbiol., 20, 3927-3940 .
[Dias 2018] Dias, B.D.C.; Lima, M.E.D.N.V.; Vollu, R.E.; da Mota, F.F.; da Silva, A.J.R.; de Castro, A.M.; Freire, D.M.G.; Seldin, L. 2,3-Butanediol production by the non-pathogenic bacterium Paenibacillus brasilensis (2018), Appl. Microbiol. Biotechnol., 102, 8773-8782 .
[Kuang 2020] Kuang, X.; Ouyang, Y.; Guo, Y.; Li, Q.; Wang, H.; Abrha, G.T.; Ayepa, E.; Gu, Y.; Li, X.; Chen, Q.; Ma, M. New insights into two yeast BDHs from the PDH subfamily as aldehyde reductases in context of detoxification of lignocellulosic aldehyde inhibitors (2020), Appl. Microbiol. Biotechnol., 104, 6679-6692 .
[Gong 2019] Gong, F.; Liu, Q.; Tan, H.; Li, T.; Tan, C.; Yin, H. Cloning, expression and characterization of a novel (2R,3R) -2,3-butanediol dehydrogenase from Bacillus thuringiensis (2019), Biocatal. Agricult. Biotechnol., 22, 10137 .
[Yamada 2017] Yamada, R.; Wakita, K.; Mitsui, R.; Nishikawa, R.; Ogino, H. Efficient production of 2,3-butanediol by recombinant Saccharomyces cerevisiae through modulation of gene expression by cocktail delta-integration (2017), Biores. Technol., 245, 1558-1566 .
[Cui 2017] Cui, Z.; Zhang, J.; Fan, X.; Zheng, G.; Chang, H.; Wei, W. Highly efficient bioreduction of 2-hydroxyacetophenone to (S)- and (R)-1-phenyl-1,2-ethanediol by two substrate tolerance carbonyl reductases with cofactor regeneration (2017), J. Biotechnol., 243, 1-9 .
[Li 2017] Li, P.; Guo, X.; Shi, T.; Hu, Z.; Chen, Y.; Du, L.; Xiao, D. Reducing diacetyl production of wine by overexpressing BDH1 and BDH2 in Saccharomyces uvarum (2017), J. Ind. Microbiol. Biotechnol., 44, 1541-1550 .
[Schilling 2020] Schilling, C.; Ciccone, R.; Sieber, V.; Schmid, J. Engineering of the 2,3-butanediol pathway of Paenibacillus polymyxa DSM 365 (2020), Metab. Eng., 61, 381-388 .
[Zhang 2019] Zhang, X.; Han, R.; Bao, T.; Zhao, X.; Li, X.; Zhu, M.; Yang, T.; Xu, M.; Shao, M.; Zhao, Y.; Rao, Z. Synthetic engineering of Corynebacterium crenatum to selectively produce acetoin or 2,3-butanediol by one step bioconversion method (2019), Microb. Cell Fact., 18, 128 .
[Zhang 2017] Zhang, J.; Zhao, X.; Zhang, J.; Zhao, C.; Liu, J.; Tian, Y.; Yang, L. Effect of deletion of 2,3-butanediol dehydrogenase gene (bdhA) on acetoin production of Bacillus subtilis (2017), Prep. Biochem. Biotechnol., 47, 761-767 .
[Muschallik 2020] Muschallik, L.; Molinnus, D.; Jablonski, M.; Kipp, C.; Bongaerts, J.; Pohl, M.; Wagner, T.; Schoening, M.; Selmer, T.; Siegert, P. Synthesis of alpha-hydroxy ketones and vicinal (R,R)-diols by Bacillus clausii DSM 8716T butanediol dehydrogenase (2020), RSC Adv., 10, 12206-12216 .